CPD-8581 (cpd25352) in ModelSEED biochemistry

formula C7H16N2OR2, charge 2; SMILES *[NH2+][C@@H](CCCC[NH2+]C)C(*)=O

Synonyms: H3K27me1; H3K36me1; H3K4me1; H3K79me1; H3K9me1; H4K20me1; N(6)-methyl-L-lysine residue; N(6)-methyl-L-lysine residue(1+)

MetaCyc CPD-8581, Histone-H3-K27m1, Histone-H3-K36m1; ChEBI 61929

Formed in:
- S-Adenosyl-L-methionine + CPD-8580 <=> S-Adenosyl-homocysteine + H+ + CPD-8581 (rxn17423, EC 2.1.1.60)
- O2 + 2-Oxoglutarate + Protein N6,N6-dimethyl-L-lysine <=> CO2 + Succinate + Formaldehyde + CPD-8581 (rxn57167)
- S-Adenosyl-L-methionine + BCCP-monomers <=> S-Adenosyl-homocysteine + H+ + CPD-8581 (rxn58380)
- 2 O2 + 2 2-Oxoglutarate + Rubisco-trimethylated-lysine <=> 2 CO2 + 2 Succinate + 2 Formaldehyde + CPD-8581 (rxn58481)
- H2O + Protein N6,N6-dimethyl-L-lysine + Acceptor <=> Formaldehyde + CPD-8581 + Donor-H2 (rxn60354)
Consumed in:
- O2 + 2-Oxoglutarate + CPD-8581 <=> CO2 + Succinate + Formaldehyde + BCCP-monomers (rxn57014)
- S-Adenosyl-L-methionine + CPD-8581 <=> S-Adenosyl-homocysteine + H+ + Protein N6,N6-dimethyl-L-lysine (rxn57357)
- H2O + Acceptor + CPD-8581 <=> Formaldehyde + BCCP-monomers + Donor-H2 (rxn57557)